Bordbar2011_TissueSpecific-Hepatocyte_MetabolicNetwork (BioModels MODEL1111070001): Citrate Cycle (TCA)
Organism: Homo sapiens
10 reactions and 25 genes.

1. Aconitate hydratase, EC 4.2.1.3
   Citrate <-> Isocitrate  (mitochondrion)
   Genes: NM_001098.2

2. Isocitrate dehydrogenase (NAD+), EC 1.1.1.286, 1.1.1.41
   Isocitrate + Nicotinamide adenine dinucleotide -> 2-Oxoglutarate + CO2 + Nicotinamide adenine dinucleotide - reduced  (mitochondrion)
   Genes: (NM_004135.2 and NM_005530.2 and NM_174855.1) or (NM_005530.2 and NM_006899.2 and NM_174869.1) or (NM_005530.2 and NM_174855.1 and NM_174869.1) or (NM_004135.2 and NM_005530.2 and NM_174856.1) or (NM_004135.2 and NM_005530.2 and NM_006899.2) or (NM_005530.2 and NM_174856.1 and NM_174869.1)

3. 2-oxoglutarate dehydrogenase, mitochondrial, EC 1.2.1.52, 1.2.4.2, 1.8.1.4
   2-Oxoglutarate + Coenzyme A + Nicotinamide adenine dinucleotide -> CO2 + Nicotinamide adenine dinucleotide - reduced + Succinyl-CoA  (mitochondrion)
   Genes: (NM_000108.3 and NM_001933.3 and NM_002541.2) or (NM_000108.3 and NM_001933.3 and NM_001003941.1)

4. Succinate--CoA ligase (ADP-forming)
   ATP + Coenzyme A + Succinate <-> ADP + Phosphate + Succinyl-CoA  (mitochondrion)
   Genes: NM_003849.1 and NM_003850.1

5. Succinate--CoA ligase (GDP-forming)
   Coenzyme A + GTP + Succinate <-> GDP + Phosphate + Succinyl-CoA  (mitochondrion)
   Genes: NM_003848.1 and NM_003849.1

6. fumarase, EC 4.2.1.2
   Fumarate + H2O <-> L-Malate  (cytoplasm)
   Genes: NM_000143.2

7. malate dehydrogenase, EC 1.1.1.299, 1.1.1.37
   L-Malate + Nicotinamide adenine dinucleotide <-> H+ + Nicotinamide adenine dinucleotide - reduced + Oxaloacetate  (cytoplasm)
   Genes: NM_005917.2 or NM_001039845.1

8. isocitrate dehydrogenase (NADP)
   Isocitrate + Nicotinamide adenine dinucleotide phosphate <-> 2-Oxoglutarate + CO2 + Nicotinamide adenine dinucleotide phosphate - reduced  (cytoplasm)
   Genes: NM_005896.2

9. succinate dehydrogenase
   Succinate + Ubiquinone-10 <-> Fumarate + Ubiquinol-10  (mitochondrion)
   Genes: (NM_001035513.1 and NM_003000.1 and NM_003002.1 and NM_004168.1) or (NM_003000.1 and NM_003001.3 and NM_003002.1 and NM_004168.1) or (NM_001035512.1 and NM_003000.1 and NM_003002.1 and NM_004168.1) or (NM_001035511.1 and NM_003000.1 and NM_003002.1 and NM_004168.1)

10. fumarase, mitochondrial, EC 4.2.1.2
   Fumarate + H2O <-> L-Malate  (mitochondrion)
   Genes: NM_000143.2

Genes: NM_001098.2, NM_000108.3, NM_001933.3, NM_002541.2, NM_001003941.1, NM_000143.2, NM_004135.2, NM_005530.2, NM_174855.1, NM_006899.2, NM_174869.1, NM_174856.1, NM_005896.2, NM_005917.2, NM_001039845.1, NM_001035513.1, NM_003000.1, NM_003002.1, NM_004168.1, NM_003001.3, NM_001035512.1, NM_001035511.1, NM_003849.1, NM_003850.1, NM_003848.1